Methylsterol monooxygenase 1 (MSMO1, UniProt Q15800)

Organism: Homo sapiens
Cofactors: Iron
EC: 1.14.13.72

Reactions catalysed
4,4-Dimethyl-5a-cholesta-8,24-dien-3-b-ol + 3 NADPH + 3 Oxygen => 4a-Methylzymosterol-4-carboxylic acid + 3 NADP + 4 Water
4,4-Dimethyl-5a-cholesta-8,24-dien-3-b-ol + 6 Fe2+ + 5 Hydrogen Ion + 3 Oxygen =>  4α-hydroxymethyl-4β-methyl-5α-cholesta-8,24-dien-3β-ol + 6 Fe3+ + 4 Water
 4α-hydroxymethyl-4β-methyl-5α-cholesta-8,24-dien-3β-ol + 6 Fe2+ + 5 Hydrogen Ion + 3 Oxygen => 4α-Formyl-4β-methyl-5α-cholesta-8,24-dien-3β-ol + 6 Fe3+ + 4 Water
4α-Formyl-4β-methyl-5α-cholesta-8,24-dien-3β-ol + 6 Fe2+ + 5 Hydrogen Ion + 3 Oxygen => 4a-Carboxy-4b-methyl-5a-cholesta-8,24-dien-3b-ol + 6 Fe3+ + 4 Water
4a-Methylzymosterol + 6 Fe2+ + 5 Hydrogen Ion + 3 Oxygen => 4α-hydroxymethyl-5α-cholesta-8,24-dien-3β-ol + 6 Fe3+ + 4 Water
4α-hydroxymethyl-5α-cholesta-8,24-dien-3β-ol + 6 Fe2+ + 5 Hydrogen Ion + 3 Oxygen => 4a-Formyl-5a-cholesta-8,24-dien-3b-ol + 6 Fe3+ + 4 Water
4a-Formyl-5a-cholesta-8,24-dien-3b-ol + 6 Fe2+ + 5 Hydrogen Ion + 3 Oxygen => 4a-carboxy-5a-cholesta-8,24-dien-3b-ol + 6 Fe3+ + 4 Water
4,4-Dimethyl-5a-cholesta-8-en-3b-ol + 6 Fe2+ + 5 Hydrogen Ion + 3 Oxygen => 4α-Hydroxymethyl-4β-methyl-5α-cholesta-8-en-3β-ol + 6 Fe3+ + 4 Water
4α-Hydroxymethyl-4β-methyl-5α-cholesta-8-en-3β-ol + 6 Fe2+ + 5 Hydrogen Ion + 3 Oxygen => 4α-Formyl-4β-methyl-5α-cholesta-8-en-3β-ol + 6 Fe3+ + 4 Water
4α-Formyl-4β-methyl-5α-cholesta-8-en-3β-ol + 6 Fe2+ + 5 Hydrogen Ion + 3 Oxygen => 4α-Carboxy-4β-methyl-5α-cholesta-8-en-3β-ol + 6 Fe3+ + 4 Water
4α-methyl-5α-cholesta-8-en-3-ol + 6 Fe2+ + 5 Hydrogen Ion + 3 Oxygen => 4α-hydroxymethyl-5α-cholesta-8-en-3β-ol + 6 Fe3+ + 4 Water
4α-hydroxymethyl-5α-cholesta-8-en-3β-ol + 6 Fe2+ + 5 Hydrogen Ion + 3 Oxygen => 4α-Formyl-5α-cholesta-8-en-3β-ol + 6 Fe3+ + 4 Water
4α-Formyl-5α-cholesta-8-en-3β-ol + 6 Fe2+ + 5 Hydrogen Ion + 3 Oxygen => 4α-Carboxy-5α-cholesta-8-en-3β-ol + 6 Fe3+ + 4 Water